MNXR121670: reaction in the MetaNetX namespace

Reaction: nitrite (MNXM107) + 2 a reduced two electron carrier (MNXM36) = hydroxylamine (MNXM730229) + 2 Acceptor (MNXM8975) + H2O (WATER)
Not balanced or not checked.
Compounds:
- nitrite (MNXM107; chebi:16301), NO2, charge -1, SMILES O=N[O-]
- a reduced two electron carrier (MNXM36; metacycM:Donor-H2), H4*, charge 0, SMILES [H][*]([H])([H])[H]
- hydroxylamine (MNXM730229; chebi:15429), H3NO, charge 0, SMILES [H]ON([H])[H]
- Acceptor (MNXM8975; keggC:C00028)
- H2O (WATER; mnx:WATER), H2O, charge 0, SMILES [H]O[H]

The same reaction in each source database:
- MetaCyc RXN-3462: nitrite + 2 a reduced two electron carrier + H+ <=> hydroxylamine + H2O + 2 an oxidized electron carrier
- ModelSEED rxn48275: H+ + Nitrite + 2 Donor-H2 = H2O + Hydroxylamine + 2 Acceptor
